Bacteriochlorophyll biosynthesis (light-independent) in Rhodopseudomonas palustris (strain BisB18)

Class: Porphyrin-containing compound metabolism

Member: Light-independent protochlorophyllide reductase subunit B, gene bchB (RPC_1314), UniProt Q219R0, EC 1.3.7.7
  chlorophyllide a + oxidized 2[4Fe-4S]-[ferredoxin] + 2 ADP + 2 phosphate = protochlorophyllide a + reduced 2[4Fe-4S]-[ferredoxin] + 2 ATP + 2 H2O [RHEA:28202]
  Cofactors: [4Fe-4S] cluster
  Evidence for the pathway: by sequence model
Member: Light-independent protochlorophyllide reductase iron-sulfur ATP-binding protein, gene bchL (RPC_1316), UniProt Q219Q8, EC 1.3.7.7
  chlorophyllide a + oxidized 2[4Fe-4S]-[ferredoxin] + 2 ADP + 2 phosphate = protochlorophyllide a + reduced 2[4Fe-4S]-[ferredoxin] + 2 ATP + 2 H2O [RHEA:28202]
  Cofactors: [4Fe-4S] cluster
  Evidence for the pathway: by sequence model
Member: Light-independent protochlorophyllide reductase subunit N, gene bchN (RPC_1313), UniProt Q219R1, EC 1.3.7.7
  chlorophyllide a + oxidized 2[4Fe-4S]-[ferredoxin] + 2 ADP + 2 phosphate = protochlorophyllide a + reduced 2[4Fe-4S]-[ferredoxin] + 2 ATP + 2 H2O [RHEA:28202]
  Cofactors: [4Fe-4S] cluster
  Evidence for the pathway: by sequence model
